# yohO

Organism: Escherichia coli K-12 MG1655
Source: RegulonDB 14.5
Location: 2215657-2215764, forward strand
Promoter sequences: the transcription start is the capital letter

Genes in order:
1. yohO (b4542): UPF0387 family protein YohO

Transcription units:
- yohO; repressed by Nac. Weak evidence, PMID 31540875.
